Type: synthetic organic, approved drug

Targets:
farnesyl diphosphate synthase [FDPS] (inhibitor, inhibition; pIC50 8.4; human; PMID 18327899)
farnesyl diphosphate synthase [Fdps] (inhibitor, inhibition; pIC50 6.3; rat; PMID 18325729)
farnesyl diphosphate synthase [FDPS] (inhibitor, inhibition; pIC50 6.3; human; PMID 18327899)
farnesyl diphosphate synthase [FDPS] (inhibitor, inhibition; pKi 7.1; human; PMID 18327899)
farnesyl diphosphate synthase [FDPS] (inhibitor, inhibition; pKi 10.1; human; PMID 18327899)
farnesyl diphosphate synthase [FDPS] (inhibitor, inhibition; pIC50 8.4; human; PMID 18937434)

Ligand: zoledronic acid